phosphine
Mus musculus, Comparative Toxicogenomics Database, MeSH C044646

Effects on cell and tissue processes:
- Dihydroxyacetone inhibits the reaction [phosphine results in decreased cytochrome-c oxidase activity], in Brain, Mitochondria (PMID 34448514)
- Dihydroxyacetone inhibits the reaction [phosphine results in decreased cytochrome-c oxidase activity], in Heart, Mitochondria (PMID 34448514)
- Dihydroxyacetone inhibits the reaction [phosphine results in decreased cytochrome-c oxidase activity], in Liver, Mitochondria (PMID 34448514)
- phosphine results in decreased cytochrome-c oxidase activity, in Brain, Mitochondria (PMID 34448514)
- phosphine results in decreased cytochrome-c oxidase activity, in Heart, Mitochondria (PMID 34448514)
- phosphine results in decreased cytochrome-c oxidase activity, in Liver, Mitochondria (PMID 34448514)
